Reaction: Long-chain ester (MNXM6320) + CoA (MNXM727276) = Acyl-CoA (MNXM729261) + Long-chain alcohol (MNXM731262)
Not balanced or not checked.
Compounds:
- Long-chain ester (MNXM6320; chebi:6527), C2H2O2*2, charge 0, SMILES [*]COC([*])=O
- CoA (MNXM727276; chebi:57287), C21H32N7O16P3S, charge -4, SMILES CC(C)(COP(=O)([O-])OP(=O)([O-])OC[C@H]1O[C@@H](N2C=NC3=C2N=CN=C3N)[C@H](O)[C@@H]1OP(=O)([O-])[O-])[C@@H](O)C(=O)NCCC(=O)NCCS
- Acyl-CoA (MNXM729261; seedM:cpd11611), C22H31N7O17P3S*, charge -4, SMILES [*]C(=O)SCCNC(=O)CCNC(=O)[C@H](O)C(C)(C)COP(=O)([O-])OP(=O)([O-])OC[C@H]1O[C@@H](N2C=NC3=C(N)N=CN=C32)[C@H](O)[C@@H]1OP(=O)([O-])[O-]
- Long-chain alcohol (MNXM731262; seedM:cpd11650), CH3O*, charge 0, SMILES [*]C([H])([H])O[H]

The same reaction in each source database:
- ModelSEED: Acyl-CoA + Long-chain alcohol = CoA + Long-chain ester

Names: Acyl-CoA:long-chain-alcohol O-acyltransferase; R01999; long-chain-alcohol O-fatty-acyltransferase
EC numbers: 2.3.1.75 (long-chain-alcohol O-fatty-acyltransferase)
Source identifiers: ModelSEED rxn06070
MetaNetX MNXR147481
